Diethyl phthalate
KEGG compound C14175
Also called: Diethyl 1,2-benzenedicarboxylate

Properties:
Formula: C12H14O4
Exact mass: 222.0892
Mol weight: 222.24

Classification:
Endocrine disrupting compounds > Plasticizers and plastics > Phthalates

Comment:
Same as: D03804

Cross-references:
CAS: 84-66-2
PubChem: 7846987
ChEBI: 34698
KNApSAcK: C00042472
NIKKAJI: J3.880F
